Tiopronin (JAN/INN)
KEGG drug D01430
Also called: Thiola (TN)

## Properties
* Formula: C5H9NO3S
* Exact mass: 163.0303
* Mol weight: 163.20

## Efficacy
* Antidote (mercury), Liver function improving agent

## Diseases
* Cystinuria

## Classification
* Anatomical Therapeutic Chemical (ATC) classification > G GENITO URINARY SYSTEM AND SEX HORMONES > G04 UROLOGICALS > G04B UROLOGICALS > G04BX Other urologicals > G04BX16 Tiopronin
* USP drug classification > Genitourinary Agents > Genitourinary Agents, Other > Tiopronin
* Therapeutic category of drugs in Japan > 3  Agents affecting metabolism > 39  Other agents affecting metabolism > 391  Liver disease agents > 3919  Others

## Comment
* Same as: C12876
* Therapeutic category: 3919
* ATC code: G04BX16
* Product: D01430<JP/US>

## Cross-references
* CAS: 1953-02-2
* PubChem: 7848493
* ChEBI: 32229
* LigandBox: D01430
* J-GLOBAL: J3.692G
